Caption: Nineteen active seropositive RA patients on concomitant methotrexate were studied. One of the involved joints was a knee or a wrist appropriate for arthroscopy. A Bruker Avance 700 MHz spectrometer was used to acquire NMR spectra of serum samples. Gene expression in synovial tissue obtained by arthroscopy was analyzed by real-time PCR. Correlation of serum metabolites for CD3E and CD19 using linear regression, controlling for both age and gender was conducted. Overview of the metabolites identified by NMR was organized by metabolic pathway. Metabolites that were negatively correlated with CD3E and CD19 are shown in red. Abbreviations: TMA: trimethylamine, TMAO: trimethylamine N-oxide, DMA: NN-dimethylamine, THF: Tetrahydrofolate, IMP: inosine monophosphate.
Paper: LIQUID BIOPSIES TO GUIDE THERAPEUTIC DECISIONS IN RHEUMATOID ARTHRITIS. Roxana Coras, et al. Transl Res. 2018 Nov;201:1-12. PMC6309446, Figure 3
Pathway figure: Serum metabolites correlation with synovial CD3E and CD19
